mitogen-activated protein kinase-activated protein kinase 3
KEGG ortholog K04444
Symbol: MAPKAPK3
EC: 2.7.11.1

Pathways:
  MAPK signaling pathway (map04010)
  VEGF signaling pathway (map04370)

Diseases:
  Pattern dystrophies of the retinal pigment epithelium (H01890)

Functional classification:
  KEGG Orthology (KO) > Brite Hierarchies > Protein families: metabolism > Protein kinases
  Enzymes > 2. Transferases > 2.7  Transferring phosphorus-containing groups > 2.7.11  Protein-serine/threonine kinases > 2.7.11.1  non-specific serine/threonine protein kinase
  Protein kinases > Serine/threonine kinases: CAMK group > MAPKAPK family [OT]

Genes in model organisms:
  Homo sapiens (human): MAPKAPK3
  Mus musculus (house mouse): Mapkapk3
  Rattus norvegicus (rat): Mapkapk3
  Danio rerio (zebrafish): mapkapk3

References:
  McLaughlin MM et al. Identification of mitogen-activated protein (MAP) kinase-activated protein kinase-3, a novel substrate of CSBP p38 MAP kinase. J Biol Chem 271:8488-92 (1996) PMID:8626550
